Automatic matches of the figure's words to Mus musculus gene names (unchecked): Sirt3, Sirt1, Ecs

Caption: Mechanisms by which Metformin protect Endothelial Cells from apoptosis, senescence, and death (direct arrows indicate the direction of the pathway, whilst blocked arrows stands for inhibition of that specific pathway).
Paper: Can Metformin Exert as an Active Drug on Endothelial Dysfunction in Diabetic Subjects?. Teresa Salvatore, et al. Biomedicines. 2021 Jan;9(1):3. PMC7822116, F4
Pathway figure: Mechanisms by which Metformin protect Endothelial Cells from apoptosis, senescence, and death (direct arrows indicate the direction of the pathway, whilst blocked arrows stands for inhibition of that specific pathway)
